SBML model, repository sybila/bn-ck-analysis: BT474 Breast Cell Line Short-term ErbB Network

Publication: PMID 24970389

Background Despite promising progress in targeted breast cancer therapy, drug resistance remains challenging. The monoclonal antibody drugs trastuzumab and pertuzumab as well as the small molecule inhibitor erlotinib were designed to prevent ErbB-2 and ErbB-1 receptor induced deregulated protein signalling, contributing to tumour progression. The oncogenic potential of ErbB receptors unfolds in case of overexpression or mutations. Dimerisation with other receptors allows to bypass pathway blockades. Our intention is to reconstruct the ErbB network to reveal resistance mechanisms. We used longitudinal proteomic data of ErbB receptors and downstream targets in the ErbB-2 amplified breast cancer cell lines BT474, SKBR3 and HCC1954 treated with erlotinib, trastuzumab or pertuzumab, alone or combined, up to 60 minutes and 30 hours, respectively. In a Boolean modelling approach, signalling networks were reconstructed based on these data in a cell line and time course specific manner, including prior literature knowledge. Finally, we simulated network response to inhibitor combinations to detect signalling nodes reflecting growth inhibition. Results The networks pointed to cell line specific activation patterns of the MAPK and PI3K pathway. In BT474, the PI3K signal route was favoured, while in SKBR3, novel edges highlighted MAPK signalling. In HCC1954, the inferred edges stimulated both pathways. For example, we uncovered feedback loops amplifying PI3K signalling, in line with the known trastuzumab resistance of this cell line. In the perturbation simulations on the short-term networks, we analysed ERK1/2, AKT and p70S6K. The results indicated a pathway specific drug response, driven by the type of growth factor stimulus. HCC1954 revealed an edgetic type of PIK3CA-mutation, contributing to trastuzumab inefficacy. Drug impact on the AKT and ERK1/2 signalling axes is mirrored by effects on RB and RPS6, relating to phenotypic events like cell growth or proliferation. Therefore, we additionally analysed RB and RPS6 in the long-term networks. Conclusions We derived protein interaction models for three breast cancer cell lines. Changes compared to the common reference network hint towards individual characteristics and potential drug resistance mechanisms. Simulation of perturbations were consistent with the experimental data, confirming our combined reverse and forward engineering approach as valuable for drug discovery and personalised medicine.

Compartments: extracellular; cytosol

Species
- HRG [extracellular]: symbol S_2; fixed
- trastuzumab [extracellular]: symbol S_3; fixed. Drug trastuzumab
- pertuzumab [extracellular]: symbol S_5; fixed. Drug pertuzumab
- EGF [extracellular]: symbol S_13; fixed. Epidermal growth factor UniProt ID: P01133 Gene Name: EGF Gene ID: 1950
- erlotinib [extracellular]: symbol S_15; fixed. Drug erlotinib
- PKCa [cytosol]: symbol S_1; initial 0; levels 0-1. Protein Kinase C, alpha UniProt ID: P17252
- ERBB1 [cytosol]: symbol S_4; initial 0; levels 0-1. Epidermal growth factor receptor
- p70S6K [cytosol]: symbol S_6; initial 0; levels 0-1. Ribosomal protein S6 kinase, 70kDa, polypeptide 1 UniProt ID: P23443
- PLCg [cytosol]: symbol S_7; initial 0; levels 0-1. PLCG1 = phospholipase C, gamma 1 UniProt ID: P19174
- ERK1_2 [cytosol]: symbol S_8; initial 0; levels 0-1. Mitogen-activated protein kinase 3 (ERK1) UniProt ID: P27361 Gene Name: MAPK1 Gene ID: 55
- mTOR [cytosol]: symbol S_9; initial 0; levels 0-1. Mammalian target of rapamycin UniProt ID: P42345 Gene Name: MTOR Gene ID: 2475
- AKT [cytosol]: symbol S_10; initial 0; levels 0-1. v-akt murine thymoma viral oncogene homolog 1 [Homo sap
- ERBB3 [cytosol]: symbol S_11; initial 0; levels 0-1. v-erb-b2 erythroblastic leukemia viral oncogene homolog 3 (avian) Receptor tyrosine-protein kinase erbB-3
- PDK1 [cytosol]: symbol S_12; initial 0; levels 0-1. PDK1 = pyruvate dehydrogenase kinase, isozyme 1 UniProt ID: O15530 Gene Name: PDK1
- ERBB2 [cytosol]: symbol S_14; initial 0; levels 0-1. v-erb-b2 erythroblastic leukemia viral oncogene homolog 2, neuro/glioblastoma derived oncogene homolog (avian)
- MEK1_2 [cytosol]: symbol S_16; initial 0; levels 0-1. MAP2K1 = mitogen-activated protein kinase kinase 1 UniProt ID: Q02750 Gene Name: MAP2K1 Gene ID: 5604 MAP2K2 = mitogen-activated protein kinase kinase 2

Logical rules
- PKCa [cytosol]: level 1 if S_1 = 1 or S_7 = 1; otherwise 0
   inputs: PLCg [cytosol] (activates), PKCa [cytosol] (activates)
   PKCa activates itself [1]. PLCg activates PKCa [1, 2].
- ERBB1 [cytosol]: level 1 if S_4 = 1 and not (S_5 = 1 or S_15 = 1) or S_7 = 1 and not (S_5 = 1 or S_15 = 1) or S_13 = 1 and not (S_5 = 1 or S_15 = 1); otherwise 0
   inputs: PLCg [cytosol] (activates), pertuzumab [extracellular] (inhibits), erlotinib [extracellular] (inhibits), ERBB1 [cytosol] (activates), EGF [extracellular] (activates)
   ERBB1 positively regulates itself [1]. EGF positively regulates ERBB1 [1, 2, 3, 4]. PLCg activates ERBB1 [1, 7]. Erlotinib inhibits ERBB1 [1, 5]. Pertuzumab inhibits ERBB1 [1, 3, 6]
- p70S6K [cytosol]: level 1 if S_10 = 1 or S_9 = 1 or S_6 = 1 or S_8 = 1; otherwise 0
   inputs: p70S6K [cytosol] (activates), mTOR [cytosol] (activates), AKT [cytosol] (activates), ERK1_2 [cytosol] (activates)
   p70S6K activates itself [1]. AKT activates p70S6K [1, 2]. ERK1_2 activates p70S6K [1, 3]. mTOR activates p70S6K [1, 4].
- PLCg [cytosol]: level 1 if S_7 = 1 or S_13 = 1 or S_4 = 1 or S_14 = 1 or S_11 = 1; otherwise 0
   inputs: PLCg [cytosol] (activates), ERBB3 [cytosol] (activates), ERBB1 [cytosol] (activates), EGF [extracellular] (activates), ERBB2 [cytosol] (activates)
   PLCgamma activates itself [1]. EGF activates PLCgamma [1]. ERBB1 activates PLCg [1, 2, 3]. ERBB2 activates PLCg [1, 4]. ERBB3 activates PLCg [1, 2, 5, 6, 7, 8].
- ERK1_2 [cytosol]: level 1 if S_5 = 1 or S_13 = 1 or S_16 = 1 or S_8 = 1; otherwise 0
   inputs: pertuzumab [extracellular] (activates), EGF [extracellular] (activates), MEK1_2 [cytosol] (activates), ERK1_2 [cytosol] (activates)
   ERK1_2 activates itself [1]. EGF activates ERK1_2 [1]. MEK1_2 activates ERK1_2 [1, 2]. Pertuzumab activates ERK1_2 [1].
- mTOR [cytosol]: level 1 if S_5 = 1 or S_10 = 1 or S_9 = 1; otherwise 0
   inputs: pertuzumab [extracellular] (activates), mTOR [cytosol] (activates), AKT [cytosol] (activates)
   mtor positively regulates itself [1]. AKT positively regulates mtor [1, 2]. pertuzumab positively regulates mtor [1].
- AKT [cytosol]: level 1 if S_9 = 1 or S_12 = 1 or S_10 = 1 or S_11 = 1; otherwise 0
   inputs: ERBB3 [cytosol] (activates), mTOR [cytosol] (activates), PDK1 [cytosol] (activates), AKT [cytosol] (activates)
   AKT activates itself [1].  mTOR activates AKT [1, 6]. PDK1 activates AKT [1
- ERBB3 [cytosol]: level 1 if S_11 = 1 and not (S_5 = 1 or S_5 = 1 or S_15 = 1) or S_2 = 1 and not (S_5 = 1 or S_5 = 1 or S_15 = 1); otherwise 0
   inputs: pertuzumab [extracellular] (inhibits), ERBB3 [cytosol] (activates), erlotinib [extracellular] (inhibits), HRG [extracellular] (activates)
   ERBB3 positvely self-regulates [1]. HRG activates ERBB3 [1, 4]. The drug erlotinib inhibits ERBB3 [1, 2, 3]. The drug pertuzumab inhibits ERBB3 [1, 2, 5].
- PDK1 [cytosol]: level 1 if S_16 = 1 or S_12 = 1 or S_4 = 1 or S_14 = 1 or S_11 = 1; otherwise 0
   inputs: ERBB3 [cytosol] (activates), PDK1 [cytosol] (activates), ERBB1 [cytosol] (activates), MEK1_2 [cytosol] (activates), ERBB2 [cytosol] (activates)
   MEK1_2 activates PDK1 [1]. PDK1 activates PDK1 [1]. ERBB1 activates PDK1 [1, 2, 3, 4, 5]. ERBB2 activates PDK1 [1, 2, 3, 6]. ERBB3 activates PDK1 [1, 3, 5, 7].
- ERBB2 [cytosol]: level 1 if S_14 = 1 and not (S_3 = 1 or S_5 = 1 or S_15 = 1) or S_13 = 1 and not (S_3 = 1 or S_5 = 1 or S_15 = 1) or S_11 = 1 and not (S_3 = 1 or S_5 = 1 or S_15 = 1); otherwise 0
   inputs: ERBB3 [cytosol] (activates), pertuzumab [extracellular] (inhibits), erlotinib [extracellular] (inhibits), trastuzumab [extracellular] (inhibits), EGF [extracellular] (activates), ERBB2 [cytosol] (activates)
   ERBB2 positively self-regulates [1]. EGF activates ERBB2 [1]. ERBB3 activates ERBB2 [1]. The drug erlotinib inhibits ErbB2 [1, 2, 3]. The drug pertuzumab inhibits ErbB2 [1, 4]. The drug trastuzumab inhibits ErbB2 [1, 4].
- MEK1_2 [cytosol]: level 1 if S_11 = 1 or S_16 = 1 or S_4 = 1 or S_14 = 1; otherwise 0
   inputs: ERBB3 [cytosol] (activates), ERBB1 [cytosol] (activates), MEK1_2 [cytosol] (activates), ERBB2 [cytosol] (activates)
   MEK1_2 positively regulates itself [1]. ERBB1 activates MEK1_2 [1, 2, 3, 4]. ERBB2 activates MEK1_2 [1, 3, 4]. ERBB3activates MEK1_2 [1, 3, 5].